peoniflorin
Homo sapiens, Comparative Toxicogenomics Database, MeSH C015423

Peoniflorin results in increased expression of:
- HMOX1 (PMID 23403272)

Peoniflorin affects the localization of protein:
- NFE2L2 (PMID 23403272)

Interactions in context:
- peoniflorin inhibits the reaction [cobaltous chloride results in increased expression of BNIP3 mRNA] (PMID 22269387)
- 2-(1,3-benzodioxol-5-yl)-N-(5-methyl-4-(1-(2-methylbenzoyl)-2,3-dihydroindol-5-yl)-1,3-thiazol-2-yl)acetamide inhibits the reaction [peoniflorin inhibits the reaction [Particulate Matter results in increased cleavage of CASP1 protein]] (PMID 38705442)
- peoniflorin inhibits the reaction [Particulate Matter results in increased cleavage of CASP1 protein] (PMID 38705442)
- 2-(1,3-benzodioxol-5-yl)-N-(5-methyl-4-(1-(2-methylbenzoyl)-2,3-dihydroindol-5-yl)-1,3-thiazol-2-yl)acetamide inhibits the reaction [peoniflorin inhibits the reaction [Particulate Matter results in increased cleavage of GSDMD protein]] (PMID 38705442)
- peoniflorin inhibits the reaction [Particulate Matter results in increased cleavage of GSDMD protein] (PMID 38705442)
- peoniflorin inhibits the reaction [[cobaltous chloride results in decreased abundance of Oxygen] which results in increased expression of HIF1A mRNA] (PMID 22269387)
- peoniflorin inhibits the reaction [[cobaltous chloride results in decreased abundance of Oxygen] which results in increased expression of HIF1A protein] (PMID 22269387)
- NFE2L2 protein affects the reaction [peoniflorin results in increased expression of HMOX1] (PMID 23403272)
- [zinc protoporphyrin results in decreased activity of HMOX1] which results in decreased susceptibility to peoniflorin (PMID 23403272)
- 2-(1,3-benzodioxol-5-yl)-N-(5-methyl-4-(1-(2-methylbenzoyl)-2,3-dihydroindol-5-yl)-1,3-thiazol-2-yl)acetamide inhibits the reaction [peoniflorin inhibits the reaction [Particulate Matter results in increased expression of IL18 protein]] (PMID 38705442)
- peoniflorin inhibits the reaction [Particulate Matter results in increased expression of IL18 protein] (PMID 38705442)
- 2-(1,3-benzodioxol-5-yl)-N-(5-methyl-4-(1-(2-methylbenzoyl)-2,3-dihydroindol-5-yl)-1,3-thiazol-2-yl)acetamide inhibits the reaction [peoniflorin inhibits the reaction [Particulate Matter results in increased expression of IL1B protein]] (PMID 38705442)
- peoniflorin inhibits the reaction [Particulate Matter results in increased expression of IL1B protein] (PMID 38705442)
- 2-(1,3-benzodioxol-5-yl)-N-(5-methyl-4-(1-(2-methylbenzoyl)-2,3-dihydroindol-5-yl)-1,3-thiazol-2-yl)acetamide inhibits the reaction [peoniflorin inhibits the reaction [Particulate Matter results in increased expression of NFE2L2 protein]] (PMID 38705442)
- peoniflorin inhibits the reaction [Particulate Matter results in increased expression of and affects the localization of NFE2L2 protein] (PMID 38705442)
- 2-(1,3-benzodioxol-5-yl)-N-(5-methyl-4-(1-(2-methylbenzoyl)-2,3-dihydroindol-5-yl)-1,3-thiazol-2-yl)acetamide inhibits the reaction [peoniflorin inhibits the reaction [Particulate Matter results in increased expression of NLRP3 protein]] (PMID 38705442)
- peoniflorin inhibits the reaction [Particulate Matter results in increased expression of NLRP3 protein] (PMID 38705442)
- [peoniflorin co-treated with benzoylpaeoniflorin co-treated with Amygdalin] inhibits the reaction [Lipopolysaccharides results in increased expression of PTGS1 mRNA] (PMID 33149750)
- peoniflorin inhibits the reaction [Lipopolysaccharides results in increased expression of PTGS1 mRNA] (PMID 33149750)
- [peoniflorin co-treated with benzoylpaeoniflorin co-treated with Amygdalin] inhibits the reaction [Lipopolysaccharides results in increased expression of PTGS2 mRNA] (PMID 33149750)
- peoniflorin inhibits the reaction [Lipopolysaccharides results in increased expression of PTGS2 mRNA] (PMID 33149750)
- peoniflorin inhibits the reaction [Lipopolysaccharides results in increased expression of PTGS2 protein] (PMID 33149750)
- peoniflorin inhibits the reaction [Particulate Matter results in increased expression of PYCARD protein] (PMID 38705442)
- peoniflorin inhibits the reaction [cobaltous chloride results in increased expression of TP53 mRNA] (PMID 22269387)

Effects on cell and tissue processes:
- 2-(1,3-benzodioxol-5-yl)-N-(5-methyl-4-(1-(2-methylbenzoyl)-2,3-dihydroindol-5-yl)-1,3-thiazol-2-yl)acetamide inhibits the reaction [peoniflorin inhibits the reaction [Particulate Matter results in increased cell death]], in Bronchi, Cells, Cultured (PMID 38705442)
- peoniflorin inhibits the reaction [Particulate Matter results in increased cell death], in Bronchi, Cells, Cultured (PMID 38705442)
- peoniflorin results in increased glutathione biosynthetic process, in Endothelial Cells, Cell Line (PMID 23403272)
- peoniflorin affects negative regulation of apoptotic process, in Endothelial Cells, Cell Line (PMID 23403272)
- peoniflorin results in increased negative regulation of intracellular calcium activated chloride channel activity, in HEK293 Cells (PMID 30859657)
- peoniflorin results in increased negative regulation of voltage-gated chloride channel activity, in HEK293 Cells (PMID 30859657)
- 2-(1,3-benzodioxol-5-yl)-N-(5-methyl-4-(1-(2-methylbenzoyl)-2,3-dihydroindol-5-yl)-1,3-thiazol-2-yl)acetamide inhibits the reaction [peoniflorin inhibits the reaction [Particulate Matter results in increased positive regulation of reactive oxygen species biosynthetic process]], in Bronchi, Cells, Cultured (PMID 38705442)
- peoniflorin inhibits the reaction [Particulate Matter results in increased positive regulation of reactive oxygen species biosynthetic process], in Bronchi, Cells, Cultured (PMID 38705442)
- peoniflorin affects positive regulation of signal transduction, in Endothelial Cells, Cell Line (PMID 23403272)
- peoniflorin affects regulation of mitochondrial membrane potential, in Endothelial Cells, Cell Line (PMID 23403272)
- peoniflorin affects response to oxidative stress, in Endothelial Cells, Cell Line (PMID 23403272)
